# Fur regulon

Organism: Roseburia intestinalis L1-82
Source: RegPrecise 3
Regulator type: Transcription factor
Regulation mode: repressor
Size: 7 genes in 2 operons
Method: comparative genomics reconstruction; positions are relative to the first gene's start codon

Regulated operons:
Operon feoB2
  Site: ATCGATAAAGATTATCAAT at -42 (score 5.7)
  feoB2 (ROSINTL182_01843): Ferrous iron transport protein B
Operon BACPEC_02635-feoA-ROSINTL182_04348-feoB-ROSINTL182_04346-fur
  Sites: AATGAGAAAAAATATCAAT at -110 (score 5.8); AATGAAAATCATTATCAAT at -42 (score 5.8)
  BACPEC_02635 (ROSINTL182_04350): hypothetical protein
  feoA (ROSINTL182_04349): Ferrous iron transport protein A
  ROSINTL182_04348: hypothetical protein
  feoB (ROSINTL182_04347): Ferrous iron transport protein B
  ROSINTL182_04346: hypothetical protein
  fur (ROSINTL182_04345): Transcriptional regulator for iron transport and metabolism, Fur family

Biological process: Iron homeostasis
Effector: Iron ion, (Fe2+)
Regulator family: FUR
Regulator locus tag: ROSINTL182_04345
Regulog: Fur - Clostridia-3
